Organism: Homo sapiens

Regulation collected from pathway and interaction resources:
SMARCA4 (SWI/SNF-related matrix-associated actin-dependent regulator of chromatin subfamily A member 4) regulates transcription of [this gene product] [PAZAR; PMID 19505939]
Binding partners, no direction known: BAG6 [HPRD, SPIKE; PMID 10390159, 16713569]; UBQLN1 [BioGRID, HINT, HPRD, HuRI, SPIKE; PMID 9303440, 10390159, 16713569]

Intercellular roles and location: extracellular, intracellular, ligand, ligand regulator, secreted

Target: NBL1
Identifier: P41271
Protein name: Neuroblastoma suppressor of tumorigenicity 1